Relations between molecules in a Homo sapiens pathway from PathBank.
These relations were computed from reaction records, so a cited paper may support only one of the underlying steps.

Each of F13A1, F13B changes the state of FGA, FGB, FGG.
vitamin K epoxide is consumed under control of GGCX; VKORC1 [PMID 23928358, 29581108].
vitamin K epoxide is used to produce phylloquinone.
Each of GGCX, VKORC1 controls production of phylloquinone.
Found in complexes with one another: FGA, FGB, FGG [PMID 19296670].
Found in complexes with one another: F13A1, F13B [PMID 12524220, 14681455, 27363989].
Found in complexes with one another: F3, F7 [PMID 7662667, 12787023].
Found in complexes with one another: F8, F9.

Genes (11): F13A1, F13B, F3, F7, F8, F9, FGA, FGB, FGG, GGCX, VKORC1
Small molecules (2): phylloquinone; vitamin K epoxide

Pathway: Urokinase Action Pathway